Organism: Escherichia coli K-12
EC: 3.2.1.170

Reactions catalysed:
2-O-(6-Phospho-α-mannosyl)-D-glycerate + Water => Mannose 6-phosphate + Glyceric acid

Function:
Involved in catalytic activity. May hydrolyze mannosyl-D-glycerate to mannose-6- phosphate and glycerate.

Enzyme or complex: α-mannosidase (Alpha-mannosidase mngB, mngB, UniProt P54746)